JAKMIP2 (Homo sapiens): relations recorded in Comparative Toxicogenomics Database
Pathway Commons computed the links between genes from records about chemicals. Many just mean that two genes share a chemical or a treatment in the cited papers.

JAKMIP2 has its expression controlled by NOG [PMID 27188386].
JAKMIP2 is affected by 17beta-estradiol [PMID 25878060, 32622090]; 2,2',4,4'-Tetrabromodiphenyl ether [PMID 23146750]; N-methyl-4-phenylpyridinium [PMID 24810058]; O-methyleugenol [PMID 32234424]; S-(1,2-dichlorovinyl)-L-cysteine [PMID 35811015]; aflatoxin B1 [PMID 27153756]; benzo[a]pyrene [PMID 20064835, 26001963, 27901495, 32234424]; cyclosporin A [PMID 20106945, 27989131]; dicrotophos [PMID 28302478]; dorsomorphin [PMID 27188386]; entinostat [PMID 26272509, 27188386]; lipopolysaccharide [PMID 35811015]; methyl methanesulfonate [PMID 23649840]; methylmercury chloride [PMID 23179753, 28001369]; phenylmercury acetate [PMID 26272509, 27188386]; sodium arsenite [PMID 29301061, 36209798]; sunitinib [PMID 31533062]; temozolomide [PMID 31758290]; triclosan [PMID 30510588]; tris(2-butoxyethyl) phosphate [PMID 29024780]; urethane [PMID 28818685]; valproic acid [PMID 23179753, 24935251, 28001369, 29154799].